# MdcY regulon

Organism: Rhizobium leguminosarum bv. viciae 3841
Source: RegPrecise 3
Regulator type: Transcription factor
Size: 4 genes in 2 operons
Method: comparative genomics reconstruction; positions are relative to the first gene's start codon

Regulated operons:
- mdcY. Site: GTGTATACAA at -25 (score 5). Genes: mdcY (RL0989): Transcriptional regulator of malonate metabolism, GntR family.
- matA-matB-matC. Site: TTGTATACAC at -144 (score 5). Genes: matA (RL0990): Malonyl-CoA decarboxylase (EC 4.1.1.9); matB (RL0991): Malonyl-CoA synthase; matC (RL0992): malonate transporter.

Biological process: Malonate metabolism
Regulator family: GntR/Others
Regulator locus tag: RL0989
Regulog: MdcY - Rhizobiales
